PHA-568487E
Homo sapiens, Comparative Toxicogenomics Database, MeSH C514026

Effects on cell and tissue processes:
- PHA-568487E inhibits the reaction [triethyl-(beta-4-stilbenoxyethyl)ammonium inhibits the reaction [Nicotine results in increased angiogenesis]], in Lung, Microvessels, Endothelial Cells, Tumor Cells, Cultured (PMID 22198237)
